Relations of Homo sapiens ZNF710-AS1 in Comparative Toxicogenomics Database, through Pathway Commons

ZNF710-AS1 is affected by acrylamide [PMID 32763439]; aristolochic acid A [PMID 33212167]; sodium arsenite [PMID 34032870].